BI4 (SGD:S000007273)
GO-CAM causal activity model. Organism: Saccharomyces cerevisiae S288C.

Annotated activities:
- BI4 has RNA binding [direct assay: PMID 11142386]
- BI4 acts in mitochondrial mRNA processing [mutant phenotype: PMID 8917309]
- BI4 acts in Group I intron splicing [mutant phenotype: PMID 11142386]
Other statements:
- BI4 (located in mitochondrion) [direct assay: PMID 2875797]